L-homoserine biosynthesis

Organism: Saccharomyces cerevisiae S288C
Source: YeastPathways SGD 22.5

Identifier: HOMOSERSYN-PWY
Pathway class: Other Amino Acid Biosynthesis
Part of: superpathway of L-threonine biosynthesis; superpathway of methionine biosynthesis; superpathway of threonine and methionine biosynthesis
Linked pathways: L-aspartate -> aspartate biosynthesis; L-homoserine -> superpathway of L-threonine biosynthesis -> L-homocysteine biosynthesis
References: PMID 1789001, 14745783

Reaction steps:
1. L-aspartate + ATP => L-aspartyl-4-phosphate + ADP (EC 2.7.2.4; ASPARTATEKIN-RXN)
   enzyme: aspartate kinase, encoded by HOM3 (YER052C)
2. L-aspartyl-4-phosphate + NADPH + H+ <=> NADP+ + phosphate + L-aspartate-semialdehyde (EC 1.2.1.11; ASPARTATE-SEMIALDEHYDE-DEHYDROGENASE-RXN)
   enzyme: aspartic beta semi-aldehyde dehydrogenase, encoded by HOM2 (YDR158W)
3. L-aspartate-semialdehyde + NAD(P)H + H+ => L-homoserine + NAD(P)+ (EC 1.1.1.3; HOMOSERDEHYDROG-RXN)
   enzyme: homoserine dehydrogenase, encoded by HOM6 (YJR139C)

Genes (3): HOM3, HOM2, HOM6
